EED: innate immunity interactions
Curated in InnateDB. Organism: Homo sapiens.

- EED interacts with ABCF1 (physical association). anti bait coimmunoprecipitation, epithelial cell, prostate gland, PMID 24457600; affinity chromatography technology, PMID 24457600
- EED interacts with ACTG1 (physical association). anti bait coimmunoprecipitation, epithelial cell, prostate gland, PMID 24457600; affinity chromatography technology, PMID 24457600
- EED interacts with ADAR (physical association). anti bait coimmunoprecipitation, epithelial cell, prostate gland, PMID 24457600; affinity chromatography technology, PMID 24457600
- EED interacts with ADNP (physical association). anti bait coimmunoprecipitation, epithelial cell, prostate gland, PMID 24457600; affinity chromatography technology, PMID 24457600
- EED interacts with AHCTF1 (physical association). anti bait coimmunoprecipitation, epithelial cell, prostate gland, PMID 24457600; affinity chromatography technology, PMID 24457600
- EED interacts with AR (physical association). anti bait coimmunoprecipitation, epithelial cell, prostate gland, PMID 24457600; affinity chromatography technology, PMID 24457600
- EED interacts with ARGLU1 (physical association). anti bait coimmunoprecipitation, epithelial cell, prostate gland, PMID 24457600; affinity chromatography technology, PMID 24457600
- EED interacts with BMI1 (physical association). anti bait coimmunoprecipitation, epithelial cell, prostate gland, PMID 24457600; affinity chromatography technology, PMID 24457600
- EED interacts with CBX3 (physical association). anti bait coimmunoprecipitation, epithelial cell, prostate gland, PMID 24457600; affinity chromatography technology, PMID 24457600
- EED interacts with CBX4 (physical association). anti bait coimmunoprecipitation, epithelial cell, prostate gland, PMID 24457600; affinity chromatography technology, PMID 24457600
- EED interacts with CBX8 (physical association). anti bait coimmunoprecipitation, epithelial cell, prostate gland, PMID 24457600; affinity chromatography technology, PMID 24457600
- EED interacts with CEBPZ (physical association). anti bait coimmunoprecipitation, epithelial cell, prostate gland, PMID 24457600; affinity chromatography technology, PMID 24457600
- EED interacts with CFL1 (physical association). anti bait coimmunoprecipitation, epithelial cell, prostate gland, PMID 24457600; affinity chromatography technology, PMID 24457600
- EED interacts with CHD4 (physical association). anti bait coimmunoprecipitation, epithelial cell, prostate gland, PMID 24457600; affinity chromatography technology, PMID 24457600
- EED interacts with CPSF1 (physical association). anti bait coimmunoprecipitation, epithelial cell, prostate gland, PMID 24457600; affinity chromatography technology, PMID 24457600
- EED interacts with CPSF7 (physical association). anti bait coimmunoprecipitation, epithelial cell, prostate gland, PMID 24457600; affinity chromatography technology, PMID 24457600
- EED interacts with DAD1 (physical association). anti bait coimmunoprecipitation, epithelial cell, prostate gland, PMID 24457600; affinity chromatography technology, PMID 24457600
- EED interacts with DCAF13 (physical association). anti bait coimmunoprecipitation, epithelial cell, prostate gland, PMID 24457600; affinity chromatography technology, PMID 24457600
- EED interacts with DDX17 (physical association). anti bait coimmunoprecipitation, epithelial cell, prostate gland, PMID 24457600; affinity chromatography technology, PMID 24457600
- EED interacts with DDX21 (physical association). anti bait coimmunoprecipitation, epithelial cell, prostate gland, PMID 24457600; affinity chromatography technology, PMID 24457600
- EED interacts with DDX27 (physical association). anti bait coimmunoprecipitation, epithelial cell, prostate gland, PMID 24457600; affinity chromatography technology, PMID 24457600
- EED interacts with DDX39A (physical association). anti bait coimmunoprecipitation, epithelial cell, prostate gland, PMID 24457600; affinity chromatography technology, PMID 24457600
- EED interacts with DDX39B (physical association). anti bait coimmunoprecipitation, epithelial cell, prostate gland, PMID 24457600; affinity chromatography technology, PMID 24457600
- EED interacts with DDX3X (physical association). anti bait coimmunoprecipitation, epithelial cell, prostate gland, PMID 24457600; affinity chromatography technology, PMID 24457600
- EED interacts with DDX5 (physical association). anti bait coimmunoprecipitation, epithelial cell, prostate gland, PMID 24457600; affinity chromatography technology, PMID 24457600
- EED interacts with DDX50 (physical association). anti bait coimmunoprecipitation, epithelial cell, prostate gland, PMID 24457600; affinity chromatography technology, PMID 24457600
- EED interacts with DHX15 (physical association). anti bait coimmunoprecipitation, epithelial cell, prostate gland, PMID 24457600; affinity chromatography technology, PMID 24457600
- EED interacts with DHX9 (physical association). anti bait coimmunoprecipitation, epithelial cell, prostate gland, PMID 24457600; affinity chromatography technology, PMID 24457600
- EED interacts with DSP (physical association). anti bait coimmunoprecipitation, epithelial cell, prostate gland, PMID 24457600; affinity chromatography technology, PMID 24457600
- EED interacts with EEF1G (physical association). anti bait coimmunoprecipitation, epithelial cell, prostate gland, PMID 24457600; affinity chromatography technology, PMID 24457600
- EED interacts with EFTUD2 (physical association). anti bait coimmunoprecipitation, epithelial cell, prostate gland, PMID 24457600; affinity chromatography technology, PMID 24457600
- EED interacts with EIF4A3 (physical association). anti bait coimmunoprecipitation, epithelial cell, prostate gland, PMID 24457600; affinity chromatography technology, PMID 24457600
- EED interacts with ELAVL1 (physical association). anti bait coimmunoprecipitation, epithelial cell, prostate gland, PMID 24457600; affinity chromatography technology, PMID 24457600
- EED interacts with ENO1 (physical association). anti bait coimmunoprecipitation, epithelial cell, prostate gland, PMID 24457600; affinity chromatography technology, PMID 24457600
- EED interacts with ERH (physical association). anti bait coimmunoprecipitation, epithelial cell, prostate gland, PMID 24457600; affinity chromatography technology, PMID 24457600
- EED interacts with EZH2 (physical association). affinity chromatography technology, PMID 18285464; affinity chromatography technology, PMID 16314526; affinity chromatography technology, PMID 19026780; affinity chromatography technology, PMID 19026781; affinity chromatography technology, PMID 18931660; affinity chromatography technology, PMID 15882624; affinity chromatography technology, PMID 10581039; affinity chromatography technology, PMID 9742080; affinity chromatography technology, PMID 9584197; affinity chromatography technology, PMID 21135039; affinity chromatography technology, PMID 11158321; affinity chromatography technology, PMID 9584199; affinity chromatography technology, PMID 21190999; anti tag coimmunoprecipitation, PMID 21078963; anti bait coimmunoprecipitation, epithelial cell, prostate gland, PMID 24457600; affinity chromatography technology, PMID 24457600; affinity chromatography technology, PMID 23624935
- EED interacts with FBL (physical association). anti bait coimmunoprecipitation, epithelial cell, prostate gland, PMID 24457600; affinity chromatography technology, PMID 24457600
- EED interacts with FLOT1 (physical association). anti bait coimmunoprecipitation, epithelial cell, prostate gland, PMID 24457600; affinity chromatography technology, PMID 24457600
- EED interacts with FLOT2 (physical association). anti bait coimmunoprecipitation, epithelial cell, prostate gland, PMID 24457600; affinity chromatography technology, PMID 24457600
- EED interacts with GTF3C1 (physical association). anti bait coimmunoprecipitation, epithelial cell, prostate gland, PMID 24457600; affinity chromatography technology, PMID 24457600
- EED interacts with GTF3C3 (physical association). anti bait coimmunoprecipitation, epithelial cell, prostate gland, PMID 24457600; affinity chromatography technology, PMID 24457600
- EED interacts with GTF3C4 (physical association). anti bait coimmunoprecipitation, epithelial cell, prostate gland, PMID 24457600; affinity chromatography technology, PMID 24457600
- EED interacts with H1F0 (physical association). anti bait coimmunoprecipitation, epithelial cell, prostate gland, PMID 24457600; affinity chromatography technology, PMID 24457600
- EED interacts with H2AFY (physical association). anti bait coimmunoprecipitation, epithelial cell, prostate gland, PMID 24457600; affinity chromatography technology, PMID 24457600
- EED interacts with HCFC1 (physical association). anti bait coimmunoprecipitation, epithelial cell, prostate gland, PMID 24457600; affinity chromatography technology, PMID 24457600
- EED interacts with HDAC2 (physical association). affinity chromatography technology, PMID 10581039; anti bait coimmunoprecipitation, epithelial cell, prostate gland, PMID 24457600; affinity chromatography technology, PMID 24457600
- EED interacts with HEATR1 (physical association). anti bait coimmunoprecipitation, epithelial cell, prostate gland, PMID 24457600; affinity chromatography technology, PMID 24457600
- EED interacts with HIST1H1C (physical association). anti bait coimmunoprecipitation, epithelial cell, prostate gland, PMID 24457600; affinity chromatography technology, PMID 24457600
- EED interacts with HNRNPA0 (physical association). anti bait coimmunoprecipitation, epithelial cell, prostate gland, PMID 24457600; affinity chromatography technology, PMID 24457600
- EED interacts with HNRNPA1 (physical association). anti bait coimmunoprecipitation, epithelial cell, prostate gland, PMID 24457600; affinity chromatography technology, PMID 24457600
- EED interacts with HNRNPA2B1 (physical association). anti bait coimmunoprecipitation, epithelial cell, prostate gland, PMID 24457600; affinity chromatography technology, PMID 24457600
- EED interacts with HNRNPA3 (physical association). anti bait coimmunoprecipitation, epithelial cell, prostate gland, PMID 24457600; affinity chromatography technology, PMID 24457600
- EED interacts with HNRNPC (physical association). anti bait coimmunoprecipitation, epithelial cell, prostate gland, PMID 24457600; affinity chromatography technology, PMID 24457600
- EED interacts with HNRNPD (physical association). anti bait coimmunoprecipitation, epithelial cell, prostate gland, PMID 24457600; affinity chromatography technology, PMID 24457600
- EED interacts with HNRNPF (physical association). anti bait coimmunoprecipitation, epithelial cell, prostate gland, PMID 24457600; affinity chromatography technology, PMID 24457600
- EED interacts with HNRNPH1 (physical association). anti bait coimmunoprecipitation, epithelial cell, prostate gland, PMID 24457600; affinity chromatography technology, PMID 24457600
- EED interacts with HNRNPH2 (physical association). anti bait coimmunoprecipitation, epithelial cell, prostate gland, PMID 24457600; affinity chromatography technology, PMID 24457600
- EED interacts with HNRNPH3 (physical association). anti bait coimmunoprecipitation, epithelial cell, prostate gland, PMID 24457600; affinity chromatography technology, PMID 24457600
- EED interacts with HNRNPK (physical association). anti bait coimmunoprecipitation, epithelial cell, prostate gland, PMID 24457600; affinity chromatography technology, PMID 24457600
- EED interacts with HNRNPL (physical association). anti bait coimmunoprecipitation, epithelial cell, prostate gland, PMID 24457600; affinity chromatography technology, PMID 24457600
- EED interacts with HNRNPM (physical association). anti bait coimmunoprecipitation, epithelial cell, prostate gland, PMID 24457600; affinity chromatography technology, PMID 24457600
- EED interacts with HNRNPR (physical association). anti bait coimmunoprecipitation, epithelial cell, prostate gland, PMID 24457600; affinity chromatography technology, PMID 24457600
- EED interacts with HNRNPU (physical association). anti bait coimmunoprecipitation, epithelial cell, prostate gland, PMID 24457600; affinity chromatography technology, PMID 24457600
- EED interacts with HNRNPUL2 (physical association). anti bait coimmunoprecipitation, epithelial cell, prostate gland, PMID 24457600; affinity chromatography technology, PMID 24457600
- EED interacts with HP1BP3 (physical association). anti bait coimmunoprecipitation, epithelial cell, prostate gland, PMID 24457600; affinity chromatography technology, PMID 24457600
- EED interacts with HSPA8 (physical association). anti bait coimmunoprecipitation, epithelial cell, prostate gland, PMID 24457600; affinity chromatography technology, PMID 24457600
- EED interacts with ILF2 (physical association). anti bait coimmunoprecipitation, epithelial cell, prostate gland, PMID 24457600; affinity chromatography technology, PMID 24457600
- EED interacts with ILF3 (physical association). anti bait coimmunoprecipitation, epithelial cell, prostate gland, PMID 24457600; affinity chromatography technology, PMID 24457600
- EED interacts with IMP3 (physical association). anti bait coimmunoprecipitation, epithelial cell, prostate gland, PMID 24457600; affinity chromatography technology, PMID 24457600
- EED interacts with INTS3 (physical association). anti bait coimmunoprecipitation, epithelial cell, prostate gland, PMID 24457600; affinity chromatography technology, PMID 24457600
- EED interacts with ITGA4 (physical association). two hybrid, PMID 9765275
- EED interacts with Itgb7 (physical association). pull down, B cell, B-lymphoma cell line, PMID 9765275
- EED interacts with JUP (physical association). anti bait coimmunoprecipitation, epithelial cell, prostate gland, PMID 24457600; affinity chromatography technology, PMID 24457600
- EED interacts with KDM1A (physical association). anti bait coimmunoprecipitation, epithelial cell, prostate gland, PMID 24457600; affinity chromatography technology, PMID 24457600
- EED interacts with KDM2A (physical association). anti bait coimmunoprecipitation, epithelial cell, prostate gland, PMID 24457600; affinity chromatography technology, PMID 24457600
- EED interacts with KDM5B (physical association). anti bait coimmunoprecipitation, epithelial cell, breast adenocarcinoma cell line, PMID 24619877
- EED interacts with KPNB1 (physical association). anti bait coimmunoprecipitation, epithelial cell, prostate gland, PMID 24457600; affinity chromatography technology, PMID 24457600
- EED interacts with KRT1 (physical association). anti bait coimmunoprecipitation, epithelial cell, prostate gland, PMID 24457600; affinity chromatography technology, PMID 24457600
- EED interacts with KRT18 (physical association). anti bait coimmunoprecipitation, epithelial cell, prostate gland, PMID 24457600; affinity chromatography technology, PMID 24457600
- EED interacts with KRT19 (physical association). anti bait coimmunoprecipitation, epithelial cell, prostate gland, PMID 24457600; affinity chromatography technology, PMID 24457600
- EED interacts with KRT2 (physical association). anti bait coimmunoprecipitation, epithelial cell, prostate gland, PMID 24457600; affinity chromatography technology, PMID 24457600
- EED interacts with KRT8 (physical association). anti bait coimmunoprecipitation, epithelial cell, prostate gland, PMID 24457600; affinity chromatography technology, PMID 24457600
- EED interacts with LBR (physical association). anti bait coimmunoprecipitation, epithelial cell, prostate gland, PMID 24457600; affinity chromatography technology, PMID 24457600
- EED interacts with LIG3 (physical association). anti bait coimmunoprecipitation, epithelial cell, prostate gland, PMID 24457600; affinity chromatography technology, PMID 24457600
- EED interacts with LMNB1 (physical association). anti bait coimmunoprecipitation, epithelial cell, prostate gland, PMID 24457600; affinity chromatography technology, PMID 24457600
- EED interacts with MAGT1 (physical association). anti bait coimmunoprecipitation, epithelial cell, prostate gland, PMID 24457600; affinity chromatography technology, PMID 24457600
- EED interacts with MATR3 (physical association). anti bait coimmunoprecipitation, epithelial cell, prostate gland, PMID 24457600; affinity chromatography technology, PMID 24457600
- EED interacts with MEN1 (physical association). anti bait coimmunoprecipitation, epithelial cell, prostate gland, PMID 24457600; affinity chromatography technology, PMID 24457600
- EED interacts with MTA1 (physical association). anti bait coimmunoprecipitation, epithelial cell, prostate gland, PMID 24457600; affinity chromatography technology, PMID 24457600
- EED interacts with MYBBP1A (physical association). anti bait coimmunoprecipitation, epithelial cell, prostate gland, PMID 24457600; affinity chromatography technology, PMID 24457600
- EED interacts with MYH10 (physical association). anti bait coimmunoprecipitation, epithelial cell, prostate gland, PMID 24457600; affinity chromatography technology, PMID 24457600
- EED interacts with NAT10 (physical association). anti bait coimmunoprecipitation, epithelial cell, prostate gland, PMID 24457600; affinity chromatography technology, PMID 24457600
- EED interacts with NIPBL (physical association). anti bait coimmunoprecipitation, epithelial cell, prostate gland, PMID 24457600; affinity chromatography technology, PMID 24457600
- EED interacts with NOC2L (physical association). anti bait coimmunoprecipitation, epithelial cell, prostate gland, PMID 24457600; affinity chromatography technology, PMID 24457600
- EED interacts with NONO (physical association). anti bait coimmunoprecipitation, epithelial cell, prostate gland, PMID 24457600; affinity chromatography technology, PMID 24457600
- EED interacts with NOP2 (physical association). anti bait coimmunoprecipitation, epithelial cell, prostate gland, PMID 24457600; affinity chromatography technology, PMID 24457600
- EED interacts with NOP56 (physical association). anti bait coimmunoprecipitation, epithelial cell, prostate gland, PMID 24457600; affinity chromatography technology, PMID 24457600
- EED interacts with NOP58 (physical association). anti bait coimmunoprecipitation, epithelial cell, prostate gland, PMID 24457600; affinity chromatography technology, PMID 24457600
- EED interacts with NPM3 (physical association). anti bait coimmunoprecipitation, epithelial cell, prostate gland, PMID 24457600; affinity chromatography technology, PMID 24457600
- EED interacts with NUMA1 (physical association). anti bait coimmunoprecipitation, epithelial cell, prostate gland, PMID 24457600; affinity chromatography technology, PMID 24457600
- EED interacts with NUP107 (physical association). anti bait coimmunoprecipitation, epithelial cell, prostate gland, PMID 24457600; affinity chromatography technology, PMID 24457600
- EED interacts with NUP133 (physical association). anti bait coimmunoprecipitation, epithelial cell, prostate gland, PMID 24457600; affinity chromatography technology, PMID 24457600
- EED interacts with NUP160 (physical association). anti bait coimmunoprecipitation, epithelial cell, prostate gland, PMID 24457600; affinity chromatography technology, PMID 24457600
- EED interacts with NUP205 (physical association). anti bait coimmunoprecipitation, epithelial cell, prostate gland, PMID 24457600; affinity chromatography technology, PMID 24457600
- EED interacts with NUP210 (physical association). anti bait coimmunoprecipitation, epithelial cell, prostate gland, PMID 24457600; affinity chromatography technology, PMID 24457600
- EED interacts with NUP93 (physical association). anti bait coimmunoprecipitation, epithelial cell, prostate gland, PMID 24457600; affinity chromatography technology, PMID 24457600
- EED interacts with NXF1 (physical association). anti bait coimmunoprecipitation, epithelial cell, prostate gland, PMID 24457600; affinity chromatography technology, PMID 24457600
- EED interacts with OSTC (physical association). anti bait coimmunoprecipitation, epithelial cell, prostate gland, PMID 24457600; affinity chromatography technology, PMID 24457600
- EED interacts with PBRM1 (physical association). anti bait coimmunoprecipitation, epithelial cell, prostate gland, PMID 24457600; affinity chromatography technology, PMID 24457600
- EED interacts with PCBP1 (physical association). anti bait coimmunoprecipitation, epithelial cell, prostate gland, PMID 24457600; affinity chromatography technology, PMID 24457600
- EED interacts with PCBP2 (physical association). anti bait coimmunoprecipitation, epithelial cell, prostate gland, PMID 24457600; affinity chromatography technology, PMID 24457600
- EED interacts with PDCD11 (physical association). anti bait coimmunoprecipitation, epithelial cell, prostate gland, PMID 24457600; affinity chromatography technology, PMID 24457600
- EED interacts with PDS5A (physical association). anti bait coimmunoprecipitation, epithelial cell, prostate gland, PMID 24457600; affinity chromatography technology, PMID 24457600
- EED interacts with PDS5B (physical association). anti bait coimmunoprecipitation, epithelial cell, prostate gland, PMID 24457600; affinity chromatography technology, PMID 24457600
- EED interacts with PHB (physical association). anti bait coimmunoprecipitation, epithelial cell, prostate gland, PMID 24457600; affinity chromatography technology, PMID 24457600
- EED interacts with PHC1 (physical association). anti bait coimmunoprecipitation, epithelial cell, prostate gland, PMID 24457600; affinity chromatography technology, PMID 24457600
- EED interacts with PHC2 (physical association). anti bait coimmunoprecipitation, epithelial cell, prostate gland, PMID 24457600; affinity chromatography technology, PMID 24457600
- EED interacts with PHC3 (physical association). anti bait coimmunoprecipitation, epithelial cell, prostate gland, PMID 24457600; affinity chromatography technology, PMID 24457600
- EED interacts with PKP3 (physical association). anti bait coimmunoprecipitation, epithelial cell, prostate gland, PMID 24457600; affinity chromatography technology, PMID 24457600
- EED interacts with PLEC (physical association). anti bait coimmunoprecipitation, epithelial cell, prostate gland, PMID 24457600; affinity chromatography technology, PMID 24457600
- EED interacts with PNO1 (physical association). anti bait coimmunoprecipitation, epithelial cell, prostate gland, PMID 24457600; affinity chromatography technology, PMID 24457600
- EED interacts with POLR2A (physical association). anti bait coimmunoprecipitation, epithelial cell, prostate gland, PMID 24457600; affinity chromatography technology, PMID 24457600
- EED interacts with PPIB (physical association). anti bait coimmunoprecipitation, epithelial cell, prostate gland, PMID 24457600; affinity chromatography technology, PMID 24457600
- EED interacts with PPP1CB (physical association). anti bait coimmunoprecipitation, epithelial cell, prostate gland, PMID 24457600; affinity chromatography technology, PMID 24457600
- EED interacts with PRKDC (physical association). anti bait coimmunoprecipitation, epithelial cell, prostate gland, PMID 24457600; affinity chromatography technology, PMID 24457600
- EED interacts with PRPF19 (physical association). anti bait coimmunoprecipitation, epithelial cell, prostate gland, PMID 24457600; affinity chromatography technology, PMID 24457600
- EED interacts with PRPF40A (physical association). anti bait coimmunoprecipitation, epithelial cell, prostate gland, PMID 24457600; affinity chromatography technology, PMID 24457600
- EED interacts with PRPF8 (physical association). anti bait coimmunoprecipitation, epithelial cell, prostate gland, PMID 24457600; affinity chromatography technology, PMID 24457600
- EED interacts with PTBP1 (physical association). anti bait coimmunoprecipitation, epithelial cell, prostate gland, PMID 24457600; affinity chromatography technology, PMID 24457600
- EED interacts with PUF60 (physical association). anti bait coimmunoprecipitation, epithelial cell, prostate gland, PMID 24457600; affinity chromatography technology, PMID 24457600
- EED interacts with PWP2 (physical association). anti bait coimmunoprecipitation, epithelial cell, prostate gland, PMID 24457600; affinity chromatography technology, PMID 24457600
- EED interacts with RAB7A (physical association). anti bait coimmunoprecipitation, epithelial cell, prostate gland, PMID 24457600; affinity chromatography technology, PMID 24457600
- EED interacts with RAC1 (physical association). anti bait coimmunoprecipitation, epithelial cell, prostate gland, PMID 24457600; affinity chromatography technology, PMID 24457600
- EED interacts with RAD50 (physical association). anti bait coimmunoprecipitation, epithelial cell, prostate gland, PMID 24457600; affinity chromatography technology, PMID 24457600
- EED interacts with RALY (physical association). anti bait coimmunoprecipitation, epithelial cell, prostate gland, PMID 24457600; affinity chromatography technology, PMID 24457600
- EED interacts with RAN (physical association). anti bait coimmunoprecipitation, epithelial cell, prostate gland, PMID 24457600; affinity chromatography technology, PMID 24457600
- EED interacts with RANBP2 (physical association). anti bait coimmunoprecipitation, epithelial cell, prostate gland, PMID 24457600; affinity chromatography technology, PMID 24457600
- EED interacts with RBM14 (physical association). anti bait coimmunoprecipitation, epithelial cell, prostate gland, PMID 24457600; affinity chromatography technology, PMID 24457600
- EED interacts with RBM39 (physical association). anti bait coimmunoprecipitation, epithelial cell, prostate gland, PMID 24457600; affinity chromatography technology, PMID 24457600
- EED interacts with RBMX (physical association). anti bait coimmunoprecipitation, epithelial cell, prostate gland, PMID 24457600; affinity chromatography technology, PMID 24457600
- EED interacts with RFC5 (physical association). anti bait coimmunoprecipitation, epithelial cell, prostate gland, PMID 24457600; affinity chromatography technology, PMID 24457600
- EED interacts with RNF2 (physical association). anti bait coimmunoprecipitation, epithelial cell, prostate gland, PMID 24457600; affinity chromatography technology, PMID 24457600
- EED interacts with RPL11 (physical association). anti bait coimmunoprecipitation, epithelial cell, prostate gland, PMID 24457600; affinity chromatography technology, PMID 24457600
- EED interacts with RPL13A (physical association). anti bait coimmunoprecipitation, epithelial cell, prostate gland, PMID 24457600; affinity chromatography technology, PMID 24457600
- EED interacts with RPL14 (physical association). anti bait coimmunoprecipitation, epithelial cell, prostate gland, PMID 24457600; affinity chromatography technology, PMID 24457600
- EED interacts with RPL18 (physical association). anti bait coimmunoprecipitation, epithelial cell, prostate gland, PMID 24457600; affinity chromatography technology, PMID 24457600
- EED interacts with RPL22 (physical association). anti bait coimmunoprecipitation, epithelial cell, prostate gland, PMID 24457600; affinity chromatography technology, PMID 24457600
- EED interacts with RPL23 (physical association). anti bait coimmunoprecipitation, epithelial cell, prostate gland, PMID 24457600; affinity chromatography technology, PMID 24457600
- EED interacts with RPL24 (physical association). anti bait coimmunoprecipitation, epithelial cell, prostate gland, PMID 24457600; affinity chromatography technology, PMID 24457600
- EED interacts with RPL27A (physical association). anti bait coimmunoprecipitation, epithelial cell, prostate gland, PMID 24457600; affinity chromatography technology, PMID 24457600
- EED interacts with RPL30 (physical association). anti bait coimmunoprecipitation, epithelial cell, prostate gland, PMID 24457600; affinity chromatography technology, PMID 24457600
- EED interacts with RPL31 (physical association). anti bait coimmunoprecipitation, epithelial cell, prostate gland, PMID 24457600; affinity chromatography technology, PMID 24457600
- EED interacts with RPL7 (physical association). anti bait coimmunoprecipitation, epithelial cell, prostate gland, PMID 24457600; affinity chromatography technology, PMID 24457600
- EED interacts with RPL7A (physical association). anti bait coimmunoprecipitation, epithelial cell, prostate gland, PMID 24457600; affinity chromatography technology, PMID 24457600
- EED interacts with RPL8 (physical association). anti bait coimmunoprecipitation, epithelial cell, prostate gland, PMID 24457600; affinity chromatography technology, PMID 24457600
- EED interacts with RPS14 (physical association). anti bait coimmunoprecipitation, epithelial cell, prostate gland, PMID 24457600; affinity chromatography technology, PMID 24457600
- EED interacts with RPS16 (physical association). anti bait coimmunoprecipitation, epithelial cell, prostate gland, PMID 24457600; affinity chromatography technology, PMID 24457600
- EED interacts with RPS23 (physical association). anti bait coimmunoprecipitation, epithelial cell, prostate gland, PMID 24457600; affinity chromatography technology, PMID 24457600
- EED interacts with RPS3 (physical association). anti bait coimmunoprecipitation, epithelial cell, prostate gland, PMID 24457600; affinity chromatography technology, PMID 24457600
- EED interacts with RPS4X (physical association). anti bait coimmunoprecipitation, epithelial cell, prostate gland, PMID 24457600; affinity chromatography technology, PMID 24457600
- EED interacts with RPS8 (physical association). anti bait coimmunoprecipitation, epithelial cell, prostate gland, PMID 24457600; affinity chromatography technology, PMID 24457600
- EED interacts with RSL1D1 (physical association). anti bait coimmunoprecipitation, epithelial cell, prostate gland, PMID 24457600; affinity chromatography technology, PMID 24457600
- EED interacts with RYBP (physical association). anti bait coimmunoprecipitation, epithelial cell, prostate gland, PMID 24457600; affinity chromatography technology, PMID 24457600
- EED interacts with SAFB (physical association). anti bait coimmunoprecipitation, epithelial cell, prostate gland, PMID 24457600; affinity chromatography technology, PMID 24457600
- EED interacts with SCAF4 (physical association). anti bait coimmunoprecipitation, epithelial cell, prostate gland, PMID 24457600; affinity chromatography technology, PMID 24457600
- EED interacts with SF3B1 (physical association). anti bait coimmunoprecipitation, epithelial cell, prostate gland, PMID 24457600; affinity chromatography technology, PMID 24457600
- EED interacts with SF3B3 (physical association). anti bait coimmunoprecipitation, epithelial cell, prostate gland, PMID 24457600; affinity chromatography technology, PMID 24457600
- EED interacts with SFPQ (physical association). anti bait coimmunoprecipitation, epithelial cell, prostate gland, PMID 24457600; affinity chromatography technology, PMID 24457600
- EED interacts with SMARCA1 (physical association). anti bait coimmunoprecipitation, epithelial cell, prostate gland, PMID 24457600; affinity chromatography technology, PMID 24457600
- EED interacts with SMARCA4 (physical association). anti bait coimmunoprecipitation, epithelial cell, prostate gland, PMID 24457600; affinity chromatography technology, PMID 24457600
- EED interacts with SMARCA5 (physical association). anti bait coimmunoprecipitation, epithelial cell, prostate gland, PMID 24457600; affinity chromatography technology, PMID 24457600
- EED interacts with SMC1A (physical association). anti bait coimmunoprecipitation, epithelial cell, prostate gland, PMID 24457600; affinity chromatography technology, PMID 24457600
- EED interacts with SMC3 (physical association). anti bait coimmunoprecipitation, epithelial cell, prostate gland, PMID 24457600; affinity chromatography technology, PMID 24457600
- EED interacts with SMCHD1 (physical association). anti bait coimmunoprecipitation, epithelial cell, prostate gland, PMID 24457600; affinity chromatography technology, PMID 24457600
- EED interacts with SNRNP200 (physical association). anti bait coimmunoprecipitation, epithelial cell, prostate gland, PMID 24457600; affinity chromatography technology, PMID 24457600
- EED interacts with SNRPA (physical association). anti bait coimmunoprecipitation, epithelial cell, prostate gland, PMID 24457600; affinity chromatography technology, PMID 24457600
- EED interacts with SNRPD1 (physical association). anti bait coimmunoprecipitation, epithelial cell, prostate gland, PMID 24457600; affinity chromatography technology, PMID 24457600
- EED interacts with SNRPD2 (physical association). anti bait coimmunoprecipitation, epithelial cell, prostate gland, PMID 24457600; affinity chromatography technology, PMID 24457600
- EED interacts with SNRPD3 (physical association). anti bait coimmunoprecipitation, epithelial cell, prostate gland, PMID 24457600; affinity chromatography technology, PMID 24457600
- EED interacts with SNRPF (physical association). anti bait coimmunoprecipitation, epithelial cell, prostate gland, PMID 24457600; affinity chromatography technology, PMID 24457600
- EED interacts with SON (physical association). anti bait coimmunoprecipitation, epithelial cell, prostate gland, PMID 24457600; affinity chromatography technology, PMID 24457600
- EED interacts with SRSF1 (physical association). anti bait coimmunoprecipitation, epithelial cell, prostate gland, PMID 24457600; affinity chromatography technology, PMID 24457600
- EED interacts with SRSF10 (physical association). anti bait coimmunoprecipitation, epithelial cell, prostate gland, PMID 24457600; affinity chromatography technology, PMID 24457600
- EED interacts with SRSF3 (physical association). anti bait coimmunoprecipitation, epithelial cell, prostate gland, PMID 24457600; affinity chromatography technology, PMID 24457600
- EED interacts with SRSF6 (physical association). anti bait coimmunoprecipitation, epithelial cell, prostate gland, PMID 24457600; affinity chromatography technology, PMID 24457600
- EED interacts with SRSF7 (physical association). anti bait coimmunoprecipitation, epithelial cell, prostate gland, PMID 24457600; affinity chromatography technology, PMID 24457600
- EED interacts with SRSF9 (physical association). anti bait coimmunoprecipitation, epithelial cell, prostate gland, PMID 24457600; affinity chromatography technology, PMID 24457600
- EED interacts with SSRP1 (physical association). anti bait coimmunoprecipitation, epithelial cell, prostate gland, PMID 24457600; affinity chromatography technology, PMID 24457600
- EED interacts with SUPT16H (physical association). anti bait coimmunoprecipitation, epithelial cell, prostate gland, PMID 24457600; affinity chromatography technology, PMID 24457600
- EED interacts with SYNCRIP (physical association). anti bait coimmunoprecipitation, epithelial cell, prostate gland, PMID 24457600; affinity chromatography technology, PMID 24457600
- EED interacts with TAF15 (physical association). anti bait coimmunoprecipitation, epithelial cell, prostate gland, PMID 24457600; affinity chromatography technology, PMID 24457600
- EED interacts with TARDBP (physical association). anti bait coimmunoprecipitation, epithelial cell, prostate gland, PMID 24457600; affinity chromatography technology, PMID 24457600
- EED interacts with TBL3 (physical association). anti bait coimmunoprecipitation, epithelial cell, prostate gland, PMID 24457600; affinity chromatography technology, PMID 24457600
- EED interacts with THOC2 (physical association). anti bait coimmunoprecipitation, epithelial cell, prostate gland, PMID 24457600; affinity chromatography technology, PMID 24457600
- EED interacts with TM7SF2 (physical association). anti bait coimmunoprecipitation, epithelial cell, prostate gland, PMID 24457600; affinity chromatography technology, PMID 24457600
- EED interacts with TOP1 (physical association). anti bait coimmunoprecipitation, epithelial cell, prostate gland, PMID 24457600; affinity chromatography technology, PMID 24457600
- EED interacts with TRA2A (physical association). anti bait coimmunoprecipitation, epithelial cell, prostate gland, PMID 24457600; affinity chromatography technology, PMID 24457600
- EED interacts with TRA2B (physical association). anti bait coimmunoprecipitation, epithelial cell, prostate gland, PMID 24457600; affinity chromatography technology, PMID 24457600
- EED interacts with TRIM28 (physical association). anti bait coimmunoprecipitation, epithelial cell, prostate gland, PMID 24457600; affinity chromatography technology, PMID 24457600
- EED interacts with TRIP12 (physical association). anti bait coimmunoprecipitation, epithelial cell, prostate gland, PMID 24457600; affinity chromatography technology, PMID 24457600
- EED interacts with TRRAP (physical association). anti bait coimmunoprecipitation, epithelial cell, prostate gland, PMID 24457600; affinity chromatography technology, PMID 24457600
- EED interacts with TUBA1B (physical association). anti bait coimmunoprecipitation, epithelial cell, prostate gland, PMID 24457600; affinity chromatography technology, PMID 24457600
- EED interacts with UTP20 (physical association). anti bait coimmunoprecipitation, epithelial cell, prostate gland, PMID 24457600; affinity chromatography technology, PMID 24457600
- EED interacts with VARS (physical association). anti bait coimmunoprecipitation, epithelial cell, prostate gland, PMID 24457600; affinity chromatography technology, PMID 24457600
- EED interacts with WDR3 (physical association). anti bait coimmunoprecipitation, epithelial cell, prostate gland, PMID 24457600; affinity chromatography technology, PMID 24457600
- EED interacts with XRCC6 (physical association). anti bait coimmunoprecipitation, epithelial cell, prostate gland, PMID 24457600; affinity chromatography technology, PMID 24457600
- EED interacts with ZMYM2 (physical association). anti bait coimmunoprecipitation, epithelial cell, prostate gland, PMID 24457600; affinity chromatography technology, PMID 24457600
- EED interacts with ZNF326 (physical association). anti bait coimmunoprecipitation, epithelial cell, prostate gland, PMID 24457600; affinity chromatography technology, PMID 24457600
- EED interacts with ZNF638 (physical association). anti bait coimmunoprecipitation, epithelial cell, prostate gland, PMID 24457600; affinity chromatography technology, PMID 24457600
- EED interacts with ZNF687 (physical association). anti bait coimmunoprecipitation, epithelial cell, prostate gland, PMID 24457600; affinity chromatography technology, PMID 24457600
- EED physically interacts with EZH2 (physical interaction). coimmunoprecipitation, embryonic kidney cell line, PMID 15536069; pull down, PMID 15225548; two hybrid, PMID 9584197; pull down, PMID 17937919; pull down, PMID 9742080; two hybrid, PMID 9742080; enzymatic study, PMID 21123648; pull down, PMID 21123648; affinity chromatography technology, PMID 15225548; two hybrid, PMID 9584199; pull down, PMID 24457600
- GTF2I interacts with EED (physical association). anti bait coimmunoprecipitation, epithelial cell, prostate gland, PMID 24457600; affinity chromatography technology, PMID 24457600
- ITGAE interacts with EED (physical association). two hybrid, PMID 9765275
- ITGB7 interacts with EED (physical association). two hybrid, PMID 9765275; affinity chromatography technology, PMID 9765275